Glyburide Action Pathway (SMP0126298)

Organism: Homo sapiens
Category: Drug Action

Proteins:
ATP-binding cassette sub-family C member 8 (ABCC8, Q09428); Voltage-dependent P/Q-type calcium channel subunit alpha-1A (CACNA1A, O00555); Voltage-dependent L-type calcium channel subunit beta-1 (CACNB1, Q02641); Voltage-dependent calcium channel subunit alpha-2/delta-2 (CACNA2D2, Q9NY47); Solute carrier family 2, facilitated glucose transporter member 2 (SLC2A2, P11168); Insulin (INS, P01308)

Compounds and other labels in the diagram:
Adenosine triphosphate; Calcium; Conformational Change; D-Glucose; Glucose; Glyburide; Insulin; Potassium

Description:
Glyburide, also known as Glibenclamide, is a second generation sulfonylurea. It is used in the treatment of non insulin dependent diabetes mellitus II. Glyburide stimulates insulin secretion through the binding and closure of ATP-sensitive potassium channels on beta cells of the pancreas, raising intracellular potassium and calcium ion concentrations. These ATP-sensitive potassium channels on beta cells are known as sulfonylurea receptor 1 (SUR1). Under low glucose concentrations, the SUR1 remains open. During this time there will be a potassium ion efflux to create a -70 mV membrane potential. Normally SUR1 closes in response to high glucose concentrations, the membrane potential of the cells becomes less negative, the cell depolarizes, voltage-gated calcium channels open, calcium ions enter the cell, and the increased intracellular calcium concentration stimulates the release of insulin by exocytosis into the blood. Glyburide bypasses this process by binding the SUR1 closed and opening it. Thus, stimulating increased insulin secretion. This drug is administered as an oral tablet.

References:
PMID 29126136, PMID 8740326, PMID 17011523, PMID 29772022, PMID 7560255, PMID 12819907, PMID 3966729, PMID 12031979, PMID 12213059, PMID 21671119, PMID 16554811, PMID 7716548, PMID 11176968, PMID 10049321, PMID 8898206, PMID 1385409, PMID 1309651, PMID 7916667, PMID 9880589